SPOCK1: innate immunity interactions
Curated in InnateDB. Organism: Homo sapiens.

SPOCK1 interacts with ELAVL1 (physical association; SPOCK1 rna). anti bait coimmunoprecipitation, epithelial cell, cervical cancer cell line, PMID 19322201